thioredoxin disulfide (Homo sapiens): relations recorded in Recon X
The pairs below are inferred automatically from reactions and complexes. Any citations are for those, not for the pair itself.

thioredoxin disulfide is produced from 3'-phosphonato-5'-adenylyl sulfate(4-); ADP [PMID 14729598]; CDP(3-) [PMID 14729598]; CTP(4-) [PMID 6121703, 8074691]; UDP(3-) [PMID 14729598]; UTP(4-) [PMID 6121703, 6997299, 8074691, 8483833]; thioredoxin dithiol [PMID 5553404, 5671058, 6121703, 6997299, 8074691, 8483833 and 3 more].
thioredoxin disulfide is used to produce ATP(4-) [PMID 6121703, 8074691]; CTP(4-) [PMID 6121703, 8074691]; UTP(4-) [PMID 6121703, 6997299, 8074691, 8483833]; thioredoxin dithiol [PMID 5553404, 5671058, 6121703, 6997299, 8074691, 8483833 and 5 more].
thioredoxin disulfide reacts with dADP(3-) [PMID 5553404, 5671058]; dATP(4-) [PMID 6121703, 8074691]; dCTP [PMID 6121703, 8074691]; dGDP(3-) [PMID 5553404, 5671058]; dGTP [PMID 6121703, 8074691]; dUTP [PMID 6121703, 6997299, 8074691, 8483833].